# ferredoxin
KEGG ortholog K02639
Symbol: petF

Pathways:
- Photosynthesis (map00195)
- Metabolic pathways (map01100)

Functional classification:
- KEGG Orthology (KO) > Brite Hierarchies > Protein families: metabolism > Photosynthesis proteins
- Photosynthesis proteins > Photosystem and electron transport system > Photosynthetic electron transport

Genes in model organisms:
- Arabidopsis thaliana (thale cress): FD1, FdC2, FED_A, FD3, FdC1, FD4
- Oryza sativa japonica (Japanese rice): 4333624, 4333746, 4334701, 4335779, 4338930, ADI1, 9270637
- Synechocystis sp. PCC 6803: petF

Cross-references:
- COG: COG0633
